# sFLT1-VEGF165 complex

Organism: Homo sapiens
Source: CORUM
Cell line: HUVECs; COLO-800 cells
Purification: cross-linking study
Reference: PMID 10780661

The soluble receptor sVEGFR-1 is mainly complexed with VEGFA ligands, only 5-10% remains detectable as free, uncomplexed receptor protein. In amniotic fluids sFLT1 (sVEGFR-1) acts as a sink for exogenous VEGF165 and PLGF-2. Therefore, sFLT1 (sVEGFR-1) may reduce the VEGFA and PGF ligand binding to transmembrane receptors and interfere with their signal transduction. The naturally occuring sVEGFR-1 is a splice variant of the FLT-1 gene.

Subunits (2):
- FLT1 (fms related receptor tyrosine kinase 1): Vascular endothelial growth factor receptor 1
- VEGFA (vascular endothelial growth factor A): Vascular endothelial growth factor A, long form

Synonyms: sVEGFR-1-VEGF165 complex
Functions: vascular endothelial growth factor signaling pathway; regulation of angiogenesis; vascular endothelial growth factor receptor signaling pathway
